mpc1 (ZFIN:ZDB-GENE-040718-94)
Organism: Danio rerio
Type: Gene Ontology causal activity model

Annotated activities:
- mpc1 acts causally upstream of or within digestive tract development [mutant phenotype: PMID 28397687]